Brief summary of ceramide production
Neutrophil elastase increases airway ceramide levels via upregulation of serine palmitoyltransferase. Sophia Karandashova, et al. Am J Physiol Lung Cell Mol Physiol. 2018 Jan 1;314(1):L206-L214. PMC5866429, Fig. 1

Brief summary of ceramide production. Ceramide is produced through three major pathways. The first involves de novo synthesis from serine and palmitoyl-CoA, where serine palmitoyltransferase (SPT) catalyzes the first and rate-limiting step. In the sphingomyelinase pathway, membrane sphingomyelin is hydrolyzed to ceramide through the action of a sphingomyelinase. Last is the salvage pathway, wherein various complex sphingolipids can be broken down to sphingosine before being converted to ceramide by ceramide synthases.

Possible Homo sapiens genes, matched automatically to the figure's text: AGXT
